DNA(n) + dCTP = DNA(n)-C + diphosphate
Rhea reaction RHEA:86319

Participants:
- DNA(n): POLYMER:17339; formula H2O(C5H7O5PR)n, charge (0)(-1)n; polymer of CHEBI:173112
- dCTP [dCTP(4−)]: CHEBI:61481; formula C9H12N3O13P3, charge -4; SMILES Nc1ccn([C@H]2C[C@H](O)[C@@H](COP(=O)([O-])OP(=O)([O-])OP(=O)([O-])[O-])O2)c(=O)n1
- DNA(n)-C: POLYMER:20773; formula C9H13N3O7P(C5H7O5PR)n, charge (-1)(-1)n; polymer of CHEBI:235524
- diphosphate [diphosphate(3−)]: CHEBI:33019; formula HO7P2, charge -3; SMILES O=P([O-])([O-])OP(=O)([O-])O
Status: approved, chemically balanced.
Gene Ontology function: GO:0034061 DNA polymerase activity
Specific form of: DNA(n) + a 2'-deoxyribonucleoside 5'-triphosphate = DNA(n+1) + diphosphate (RHEA:22508)

Enzymes curated in Swiss-Prot (6 proteins, 4 organisms):
- Homo sapiens (Human): POLM, DNA-directed DNA/RNA polymerase mu (Q9NP87; experimental; PMID:12640116, PMID:26240373); REV1, Translesion synthesis protein REV1 (Q9UBZ9; physiological direction left-to-right; experimental; PMID:10536157, PMID:11278384, PMID:11711549, PMID:38612916)
- Mus musculus (Mouse): Rev1, Translesion synthesis protein REV1 (Q920Q2; physiological direction left-to-right; experimental; PMID:11711549); Polm, DNA-directed DNA/RNA polymerase mu (Q9JIW4; by similarity)
- Gallus gallus (Chicken): REV1, Translesion synthesis protein REV1 (Q4KWZ7; physiological direction left-to-right; by similarity)
- Pongo abelii (Sumatran orangutan) (Pongo pygmaeus abelii): REV1, Translesion synthesis protein REV1 (Q5R4N7; physiological direction left-to-right; by similarity)

Literature: PMID:8751446, PMID:10536157, PMID:11711549
